QDR1 (SGD:S000001382)
GO-CAM causal activity model. Organism: Saccharomyces cerevisiae S288C.

Annotated activities:
- QDR1 has efflux transmembrane transporter activity; input quinidine [mutant phenotype: PMID 15649438]
- QDR1 has efflux transmembrane transporter activity; input bleomycin [mutant phenotype: PMID 15649438]
- QDR1 acts in ascospore wall assembly [genetic interaction: PMID 23966878]
- QDR1 acts in transmembrane transport (RO:0002020 quinidine; input quinidine) [mutant phenotype: PMID 15649438]
- QDR1 acts in transmembrane transport (input bleomycin) [mutant phenotype: PMID 15649438]
Other statements:
- QDR1 (located in cell periphery) [high throughput direct assay: PMID 26928762]
- QDR1 (located in plasma membrane) [direct assay: PMID 11302822]